# RANBP3 (RAN binding protein 3)

Organism: Homo sapiens
Source: CollecTRI2
Regulator class: candidate transcription cofactor
Content: signed links from curated resources and from text mining of abstracts (ExTRI2); counts in brackets are statements of an increase or a decrease

Activated targets (3):
- RCC1 (regulator of chromosome condensation 1): ExTRI2; PMID 11932251
- SMAD2 (SMAD family member 2): ExTRI2; PMID 28760339
- SMAD3 (SMAD family member 3): ExTRI2; PMID 28760339

Repressed targets (3):
- CCND1 (cyclin D1): ExTRI2; PMID 36270974
- CDKN1A (cyclin dependent kinase inhibitor 1A): ExTRI2; PMID 34504783
- MYC (MYC proto-oncogene, bHLH transcription factor): ExTRI2; PMID 36270974
